# Glutamatergic synapse
Organism: Homo sapiens
SIGNOR pathway: SIGNOR-GS

Glutamate receptors (GluRs) are the major excitatory receptors in the brain and induce depolarization of the postsynaptic membrane following the presynaptic release of glutamate. They can be classified in ionotropic and metabotropic receptors. Ionotropic GluRs are ligand-gated cation channels and can be divided in 3 groups according to their sensitivity to alpha-amino-3-hydroxy-5-methyl-4-isoxazolepropionic acid (AMPA), Kainate, and N-Methyl-D-aspartic acid (NMDA). AMPA receptors (GluR1-4) evoke fast excitatory postsynaptic potentials while Kainate receptors (GluR5-6 and KA1-2) and NMDA receptors (NR1-3) mediate slower synaptic transmission and exert effects also on synaptic plasticity. Glutamate can modulate neuronal excitability and synaptic transmission also through second messenger signaling pathways; mGluRs are G protein-coupled receptors that function as constitutive dimers and mediate slow synaptic potentials.

Causal relations, from stimulus to outcome:
1. glutamic acid (small molecule) [extracellular] up-regulates the activity of NMDA (protein family) [receptor] by chemical activation.
  Evidence (PMID 24564659; Homo sapiens): Excitatory synaptic transmission in the mammalian brain is mediated primarily by the amino acid glutamate, activating two different groups of glutamate receptors: ionotropic and metabotropic.
2. glutamic acid (small molecule) [extracellular] up-regulates the activity of AMPA (protein family) [receptor] by chemical activation.
  Evidence (PMID 15919192; Homo sapiens): Glutamate receptor ion channels mediate excitatory responses at the majority of CNS synapses. The glutamate receptor ion channels (iGluRs) are abundantly expressed in the brain and spinal cord and mediate responses at the vast majority of excitatory synapses. Mammalian iGluRs are encoded by 18 genes that assemble to form four major families, the AMPA, kainate, NMDA and delta receptors. There are four AMPA receptor genes (GluR1–4); five kainate receptor genes (GluR5–7, plus KA1 and KA2); seven NMDA receptor genes (NR1, NR2A-D, NR3A and NR3B); and two delta subunits.
3. glutamic acid (small molecule) [extracellular] up-regulates the activity of MGluR (protein family) [receptor] by chemical activation.
  Evidence (PMID 25042998; Homo sapiens): Metabotropic glutamate receptors are class C G-protein-coupled receptors which respond to the neurotransmitter glutamate
4. glutamic acid (small molecule) [extracellular] up-regulates the activity of KAR (protein family) [receptor] by chemical activation.
  Evidence (PMID 15919192; Homo sapiens): Glutamate receptor ion channels mediate excitatory responses at the majority of CNS synapses. The glutamate receptor ion channels (iGluRs) are abundantly expressed in the brain and spinal cord and mediate responses at the vast majority of excitatory synapses. Mammalian iGluRs are encoded by 18 genes that assemble to form four major families, the AMPA, kainate, NMDA and delta receptors. There are four AMPA receptor genes (GluR1–4); five kainate receptor genes (GluR5–7, plus KA1 and KA2); seven NMDA receptor genes (NR1, NR2A-D, NR3A and NR3B); and two delta subunits.
5. NLGN1 (Neuroligin-1) [receptor] up-regulates the activity of DLG4 by relocalization.
  Evidence (PMID 18923512; Homo sapiens, neuron; brain): Like NRXNs, NLGNs bind to intracellular PDZ-domain proteins, but in contrast to NRXNs, NLGNs bind to class I PDZ domains such as those contained in PSD95, a postsynaptic MAGUK protein65. PSD95 and its homologues are centrally involved in recruiting glutamate receptors at postsynaptic sites66. Similarly to CASK, PSD95 binds to intracellular adaptor proteins, and especially to GKAP (a protein that binds to the guanylate-kinase domain of PSD95), which, in turn, binds to SHANK proteins (Fig. 1b). A possible role of these interactions is to recruit postsynaptic adaptor proteins to the site of synaptic junctions.
6. MGluR (protein family: GRM8, GRM6, GRM5, GRM1, GRM2, GRM7, GRM3, GRM4) [receptor] up-regulates the activity of GNAS by binding.
  Evidence (PMID 20055706; Homo sapiens, central nervous system): MGluRs are members of the G-protein-coupled receptor (GPCR) superfamily, the most abundant receptor gene family in the human genome. GPCRs are membrane-bound proteins that are activated by extracellular ligands such as light, peptides, and neurotransmitters, and transduce intracellular signals via interactions with G proteins. The resulting change in conformation of the GPCR induced by ligand binding activates the G protein, which is composed of a heterotrimeric complex of α, β, and γ subunits.
7. NMDA (protein family: GRIN2D, GRIN3B, GRIN1, GRIN2A, GRIN2B, GRIN2C, GRIN3A) [receptor] up-regulates the activity of DLG4 by binding.
  Evidence (PMID 11052931; Homo sapiens, neuron): Another central component of the NMDA receptor signaling complex is the scaffold protein PSD-95 (also referred to as SAP-90). The first and second PDZ domains bind tightly to the tails of the NR2 subunits of the NMDA receptor
8. NMDA (protein family) [receptor] up-regulates the quantity of calcium(2+) (small molecule) by relocalization.
  Evidence (PMID 29953871; Homo sapiens): Ca2+ is arguably the most important second messenger in the brain because of its pivotal roles in presynaptic neurotransmitter release, postsynaptic responses, and plasticity induction. iGluRs and mGluRs can generate intracellular Ca2+ signals, albeit by different mechanisms, whose crosstalk has not been thoroughly explored (Figure 2C). In contrast, group I mGluRs increase the intracellular Ca2+ concentration via a classical Gq-mediated mechanism that triggers release from intracellular stores through IP3 receptors
9. KAR (protein family: GRIK1, GRIK2, GRIK3, GRIK4, GRIK5) [receptor] up-regulates the quantity of calcium(2+) (small molecule) by relocalization.
  Evidence (PMID 29953871; Homo sapiens): Ca2+ is arguably the most important second messenger in the brain because of its pivotal roles in presynaptic neurotransmitter release, postsynaptic responses, and plasticity induction. iGluRs and mGluRs can generate intracellular Ca2+ signals, albeit by different mechanisms, whose crosstalk has not been thoroughly explored (Figure 2C). iGluRs allow the influx of extracellular Ca2+ upon pore opening. This is widely acknowledged for NMDARs, which have a high Ca2+ conductance, but Ca2+ flux through AMPARs and KARs can still be substantial.
10. AMPA (protein family: GRIA1, GRIA2, GRIA3, GRIA4) [receptor] up-regulates the quantity of calcium(2+) (small molecule) by relocalization.
  Evidence (PMID 29953871; Homo sapiens): Ca2+ is arguably the most important second messenger in the brain because of its pivotal roles in presynaptic neurotransmitter release, postsynaptic responses, and plasticity induction. iGluRs and mGluRs can generate intracellular Ca2+ signals, albeit by different mechanisms, whose crosstalk has not been thoroughly explored (Figure 2C). iGluRs allow the influx of extracellular Ca2+ upon pore opening. This is widely acknowledged for NMDARs, which have a high Ca2+ conductance, but Ca2+ flux through AMPARs and KARs can still be substantial.
11. DLG4 (MAGUK scaffold protein DLG4) up-regulates the activity of DLGAP1 by relocalization.
  Evidence (PMID 18923512; Homo sapiens; brain): Similarly to CASK, PSD95 binds to intracellular adaptor proteins, and especially to GKAP (a protein that binds to the guanylate-kinase domain of PSD95), which, in turn, binds to SHANK proteins (Fig. 1b).
12. DLG4 up-regulates Postsynaptic density assembly (phenotype) (indirect).
  Evidence (PMID 17243894; Homo sapiens): PSD-95 (the best-studied scaffold protein of the PSD, which binds to NR2 subunits of NMDA receptors) was found to be highly abundant in the adult forebrain PSD
13. DLG4 up-regulates Synaptic_plasticity (phenotype) (indirect).
  Evidence (PMID 19075115; Homo sapiens, neuron): Postsynaptic density 95 (PSD-95) is an important regulator of synaptic structure and plasticity.
14. calcium(2+) (small molecule) up-regulates Synaptic_plasticity (phenotype) (indirect).
  Evidence (PMID 29953871; Homo sapiens, neuron): Ca2+ is arguably the most important second messenger in the brain because of its pivotal roles in presynaptic neurotransmitter release, postsynaptic responses, and plasticity induction.
15. calcium(2+) (small molecule) up-regulates the activity of CAMK2A by chemical activation.
  Evidence (PMID 15621017): It has been reported that Aβ can result in an increase in intracellular Ca2+, which in turn can activates CaMK.
16. calcium(2+) (small molecule) up-regulates Excitatory_synaptic_transmission (phenotype) (indirect).
  Evidence (PMID 29953871; Homo sapiens, neuron): Ca2+ is arguably the most important second messenger in the brain because of its pivotal roles in presynaptic neurotransmitter release, postsynaptic responses, and plasticity induction.
17. DLGAP1 (DLG-associated protein 1) up-regulates the activity of DLG4 by binding.
  Evidence (PMID 9115257; Homo sapiens, neuron): SAPAPs are specifically expressed in neuronal cells and enriched in the PSD fraction. SAPAPs induce the enrichment of PSD-95/SAP90 to the plasma membrane in transfected cells. Thus, SAPAPs may have a potential activity to maintain the structure of PSD by concentrating its components to the membrane area.
18. DLGAP1 up-regulates the activity of SHANK1 by relocalization.
  Evidence (PMID 28179641; Homo sapiens, neuron): SHANK proteins are 'master' scaffolding proteins that tether and organize intermediate scaffolding proteins. They are located at excitatory synapses, where they are crucial for proper synaptic development and function. SAPAP proteins subsequently bind to the PDZ domain of members of the SHANK protein family. SHANK proteins then bind to the actin cytoskeleton and to Homer protein, which in turn interacts with mGluRs. Through these extended links, PSD95, SAPAP, SHANK and Homer proteins form a quaternary complex that brings together mGluR and NMDAR complexes in the PSD (FIG. 3).
19. DLGAP1 up-regulates the activity of SHANK3 by relocalization.
  Evidence (PMID 28179641; Homo sapiens, neuron): SHANK proteins are 'master' scaffolding proteins that tether and organize intermediate scaffolding proteins. They are located at excitatory synapses, where they are crucial for proper synaptic development and function. SAPAP proteins subsequently bind to the PDZ domain of members of the SHANK protein family. SHANK proteins then bind to the actin cytoskeleton and to Homer protein, which in turn interacts with mGluRs. Through these extended links, PSD95, SAPAP, SHANK and Homer proteins form a quaternary complex that brings together mGluR and NMDAR complexes in the PSD (FIG. 3).
20. GNAS (Guanine nucleotide-binding protein G(s) subunit alpha isoforms short) up-regulates the activity of ADCY1 by binding.
  Evidence (PMID 17652154; Homo sapiens): Because adenylyl cyclases are directly activated by G(s)alpha and the carboxyl termini of the various Galpha proteins determine their receptor coupling specificity, we proposed a set of chimeric G(s)alpha where the COOH-terminal five amino acids are replaced by those of other Galpha proteins and used these to dissect the potential Galpha linked to a given GPCR
21. GNAS up-regulates the activity of PLCB1 by binding.
  Evidence (PMID 8245028; Homo sapiens): The beta- but not the gamma- and delta-type isozymes of inositol phospholipid-specific phospholipase c (plc) are activated by g protein alpha q and beta gamma subunits.
22. ADCY1 (Adenylate cyclase type 1) up-regulates 3',5'-cyclic AMP (small molecule) by chemical modification.
  Evidence (PMID 17251915; Homo sapiens): Typically Gas stimulates adenylyl cyclase and increases levels of cyclic amp (camp), whereas galfai inhibits adenylyl cyclase and lowers camp levels, and members of the galfaq family bind to and activate phospholipase c (plc), which cleaves phosphatidylinositol bisphosphate (pip2) into diacylglycerol and inositol triphosphate (ip3). The gbeta subunits and ggamma subunits function as a dimer to activate many molecules, including phospholipases, ion channels and lipid kinases.
23. SHANK3 (SH3 and multiple ankyrin repeat domains protein 3) up-regulates the quantity of AMPA (protein family) [receptor] by relocalization.
  Evidence (PMID 28179641; Homo sapiens, neuron): SHANK proteins are 'master' scaffolding proteins that tether and organize intermediate scaffolding proteins. They are located at excitatory synapses, where they are crucial for proper synaptic development and function. SAPAP proteins subsequently bind to the PDZ domain of members of the SHANK protein family. SHANK proteins then bind to the actin cytoskeleton and to Homer protein, which in turn interacts with mGluRs. Through these extended links, PSD95, SAPAP, SHANK and Homer proteins form a quaternary complex that brings together mGluR and NMDAR complexes in the PSD (FIG. 3).
24. SHANK3 up-regulates the quantity of NMDA (protein family) [receptor] by relocalization.
  Evidence (PMID 28179641; Homo sapiens, neuron): SHANK proteins are 'master' scaffolding proteins that tether and organize intermediate scaffolding proteins. They are located at excitatory synapses, where they are crucial for proper synaptic development and function. SAPAP proteins subsequently bind to the PDZ domain of members of the SHANK protein family. SHANK proteins then bind to the actin cytoskeleton and to Homer protein, which in turn interacts with mGluRs. Through these extended links, PSD95, SAPAP, SHANK and Homer proteins form a quaternary complex that brings together mGluR and NMDAR complexes in the PSD (FIG. 3).
25. SHANK3 up-regulates Postsynaptic density assembly (phenotype) (indirect).
  Evidence (PMID 28179641; Homo sapiens, neuron): SHANK proteins are 'master' scaffolding proteins that tether and organize intermediate scaffolding proteins. They are located at excitatory synapses, where they are crucial for proper synaptic development and function.
26. SHANK3 up-regulates the activity of ACTN1 by relocalization.
  Evidence (PMID 28179641; Homo sapiens, neuron): SHANK proteins are 'master' scaffolding proteins that tether and organize intermediate scaffolding proteins. They are located at excitatory synapses, where they are crucial for proper synaptic development and function. SAPAP proteins subsequently bind to the PDZ domain of members of the SHANK protein family. SHANK proteins then bind to the actin cytoskeleton and to Homer protein, which in turn interacts with mGluRs. Through these extended links, PSD95, SAPAP, SHANK and Homer proteins form a quaternary complex that brings together mGluR and NMDAR complexes in the PSD (FIG. 3).
27. PLCB1 (1-phosphatidylinositol 4,5-bisphosphate phosphodiesterase beta-1) up-regulates the quantity of 1D-myo-inositol 1,4,5-trisphosphate (small molecule) by chemical modification.
  Evidence (PMID 23880553; in vitro): Phospholipase C (PLC) enzymes convert phosphatidylinositol-4,5-bisphosphate into the second messengers diacylglycerol and inositol-1,4,5-triphosphate.
28. CAMK2A (Calcium/calmodulin-dependent protein kinase type II subunit alpha) down-regulates the activity of HOMER (protein family) by phosphorylation.
  Evidence (PMID 18480293; in vitro): Homer3 is phosphorylated at Ser120, Ser159, and Ser176 by CaMKII in vitro. Homer3 phosphorylation reduces its affinity for target molecules and modulates the Ca2+ signaling patterns induced by mGluR1α activation
29. CAMK2A down-regulates the activity of ANKS1B by phosphorylation.
  Evidence (PMID 27477489; Homo sapiens, neuron): CaMKII-mediated displacement of AIDA-1 out of the postsynaptic density core. The present study indicates that CaMKII activation is necessary for the NMDA-induced movement of AIDA-1 out of the PSD core.
30. CAMK2A up-regulates the activity of SYNGAP1 by phosphorylation at Ser1073 (PPLQRGKsQQLTVSA).
  Evidence (PMID 14970204; in vitro): Here we show that phosphorylation of synGAP by Ca(2+)/calmodulin-dependent protein kinase II increases its Ras GTPase-activating activity by 70-95%. The Major Phosphorylation Sites, Serines 764/765, 1058, and 1123, All Contribute to Regulation of GAP Activity of synGAP by CaMKII
31. SHANK1 (SH3 and multiple ankyrin repeat domains protein 1) up-regulates Postsynaptic density assembly (phenotype) (indirect).
  Evidence (PMID 28179641; Homo sapiens, neuron): SHANK proteins are 'master' scaffolding proteins that tether and organize intermediate scaffolding proteins. They are located at excitatory synapses, where they are crucial for proper synaptic development and function.
32. 1D-myo-inositol 1,4,5-trisphosphate (small molecule) up-regulates the activity of ITPR1 [receptor] by chemical activation.
  Evidence (PMID 24646566; Homo sapiens): The key event in activation of fluid secretion is an increase in intracellular [ca2+] ([ca2+]i) triggered by ip3-induced release of ca2+ from er via the ip3r. ip3rs determine the site of initiation and the pattern of [ca2+]i signal in the cell.
33. 3',5'-cyclic AMP (small molecule) up-regulates the activity of PKA (protein family) by chemical activation.
  Evidence (PMID 26687711; Homo sapiens): Inactive PKA exists as a holoenzyme, comprised of two regulatory (R) subunits and two catalytic subunits . In the presence of cAMP, the holoenzyme becomes active by binding two cAMP molecules cooperatively to each R subunit, resulting in a conformational change in the R subunits, thus releasing the two C subunits to phosphorylate downstream targets
34. ACTN1 (Alpha-actinin-1) up-regulates Actin_cytoskeleton_reorganization (phenotype) (indirect).
  Evidence (PMID 17243894; Homo sapiens): On most principal neurons in the mammalian brain (e.g., pyramidal neurons of cortex and hippocampus, Purkinje cells of cerebellum, medium spiny neurons of striatum), the postsynaptic specialization is housed on tiny actin rich protrusions called dendritic spines The size, shape, motility, and stability of dendritic spines depend largely on actin, the primary cytoskeleton within spines.
35. ANKS1B (Ankyrin repeat and sterile alpha motif domain-containing protein 1B) up-regulates the activity of DLG4 by binding.
  Evidence (PMID 26356309; Homo sapiens, neuron): The reversible removal of AIDA-1 from the PSD core under excitatory conditions is similar to the redistribution of another abundant PSD protein, SynGAP. Both SynGAP-alpha1 and AIDA-1 are known to bind PSD-95.
36. ANKS1B up-regulates Postsynaptic density assembly (phenotype) (indirect).
  Evidence (PMID 26356309; Homo sapiens, neuron): AIDA-1 is highly enriched in postsynaptic density (PSD) fractions and is considered a major component of the PSD complex.
37. SYNGAP1 (Ras/Rap GTPase-activating protein SynGAP) up-regulates the activity of DLG4 by binding.
  Evidence (PMID 26356309; Homo sapiens, neuron): The reversible removal of AIDA-1 from the PSD core under excitatory conditions is similar to the redistribution of another abundant PSD protein, SynGAP. Both SynGAP-alpha1 and AIDA-1 are known to bind PSD-95.
38. HOMER (protein family: HOMER1, HOMER2, HOMER3) up-regulates the activity of SHANK3 by binding.
  Evidence (PMID 17243894; Homo sapiens, neuron): It has been shown that Homer, a scaffold protein with a single EVH1 domain that binds to Shank, mGluR1, and other postsynaptic proteins (98) (Figure 3), exists as a tetramer, thus allowing it to cross-link several interacting proteins in the PSD
39. HOMER (protein family) up-regulates the activity of SHANK1 by binding.
  Evidence (PMID 17243894; Homo sapiens): It has been shown that Homer, a scaffold protein with a single EVH1 domain that binds to Shank, mGluR1, and other postsynaptic proteins (98) (Figure 3), exists as a tetramer, thus allowing it to cross-link several interacting proteins in the PSD
40. ITPR1 (Inositol 1,4,5-trisphosphate-gated calcium channel ITPR1) [receptor] up-regulates the quantity of calcium(2+) (small molecule) by chemical modification.
  Evidence (PMID 24646566; Homo sapiens): The key event in activation of fluid secretion is an increase in intracellular [ca2+] ([ca2+]i) triggered by ip3-induced release of ca2+ from er via the ip3r. ip3rs determine the site of initiation and the pattern of [ca2+]i signal in the cell.
41. PKA (protein family: PRKACA, PRKACG, PRKACB) up-regulates Postsynaptic density assembly (phenotype) (indirect).
  Evidence (PMID 23125836; Homo sapiens, neuron, anterior cingulate cortex): PKA is activated by Group I mGluRs in ACC neurons. The cAMP signaling pathway contributes to the activity-dependent synaptic plasticity in the anterior cingulate cortex
42. PKA (protein family) up-regulates Synaptic_plasticity (phenotype) (indirect).
  Evidence (PMID 23125836; Homo sapiens, neuron, anterior cingulate cortex): PKA is activated by Group I mGluRs in ACC neurons. The cAMP signaling pathway contributes to the activity-dependent synaptic plasticity in the anterior cingulate cortex

Genes: ACTN1, ADCY1, ANKS1B, CAMK2A, DLG4, DLGAP1, GNAS, GRIA1, GRIA2, GRIA3, GRIA4, GRIK1, GRIK2, GRIK3, GRIK4, GRIK5, GRIN1, GRIN2A, GRIN2B, GRIN2C, GRIN2D, GRIN3A, GRIN3B, GRM1, GRM2, GRM3, GRM4, GRM5, GRM6, GRM7, GRM8, HOMER1, HOMER2, HOMER3, ITPR1, NLGN1, PLCB1, PRKACA, PRKACB, PRKACG, SHANK1, SHANK3, SYNGAP1